SynGO synapse annotation of Bcan
GO-CAM causal activity model. Organism: Rattus norvegicus.
Rationale: Brevican is perisynaptic at excitatory and inhibitory synapses of primary hippocampal cultures (after 21 days in vitro). 13/10/2017 Pim - This annotation does not show the localization to the synaptic cleft/perisynaptic space perse, but shows co-localization with GABAergic and Glutamatergic synapses in cultured hippocampal neurons. The localization of brevican of to the ECM in inferred from previous data and author intent.. Experimental description: "Hippocampal cultures from 18-day-old embryonic rats were prepared and grown on cover slips" p. 782
Gene products: Bcan

Annotated activities:
1. activity of Bcan [PMID 16503162]
   occurs in: perisynaptic extracellular matrix (part of glutamatergic synapse (part of hippocampal formation)) [PMID 16503162]
2. activity of Bcan [PMID 16503162]
   occurs in: perisynaptic extracellular matrix (part of GABA-ergic synapse (part of hippocampal formation)) [PMID 16503162]